SynGO synapse annotation of S1pr2
Organism: Mus musculus
Type: Gene Ontology causal activity model
Rationale: Figure 1-3: using a specific blocker (JTE-013) for the sphingosine-1-phosphate receptor 2 (S1PR2) affects dendritic spine development in CA3 pyramidal neurons. Confocal imaging after application showed spine density and morphology was significantly affected. This was confirmed by FRAP of eGFP-actin in spines.. Experimental description: M&M: "Hippocampal organotypic cultures were prepared from postnatal day 5 (P5) C57Bl/6 mice of either sex as previously described (Stoppini et al., 1991; Michaelsen-Preusse et al., 2014)."
Gene products: S1pr2

Annotated activities:
1. activity of S1pr2 [PMID 26748478]
   part of: regulation of postsynapse assembly (occurs in glutamatergic synapse (part of hippocampal formation)) [PMID 26748478]